Relations of Homo sapiens MAPK12 in Comparative Toxicogenomics Database, through Pathway Commons
Gene-to-gene relations here were derived automatically, often by joining two papers through a shared chemical. They need not mean that one gene acts on the other.

MAPK12 changes the state of EGFR [PMID 28739874]; ESR1; PTPN3 [PMID 15851477, 20332238, 22730326, 25314968, 26079946, 28739874]; TOP2A.
MAPK12 controls expression of JUN.
MAPK12 has its expression controlled by NOG [PMID 27188386]; TP53 [PMID 36634904].
MAPK12 is affected by Copper [PMID 20971185, 30911355]; D-glucitol [PMID 15362974]; N(alpha)-methyl-L-tryptophan [PMID 31054353]; N-methyl-4-phenylpyridinium [PMID 25234470]; Nor-9-carboxy-delta9-THC [PMID 30521419]; SB 203580 [PMID 19757093]; Zinc deficiency [PMID 12888634]; acetylsalicylic acid [PMID 20514442]; acrylamide [PMID 32763439]; aflatoxin B1 [PMID 30157460]; amsacrine [PMID 21878638]; benzo[a]pyrene [PMID 27901495]; bisphenol A [PMID 29275510, 30903817, 32156529]; cadmium dichloride [PMID 19757093]; cannabidiol [PMID 27714895, 27932991, 28025562]; chelator [PMID 30911355]; cisplatin [PMID 21603599, 27392435]; cobalt dichloride [PMID 19320972, 26314263]; curcumin [PMID 21594647]; cyclosporin A [PMID 27989131]; deguelin [PMID 33512557]; deoxynivalenol [PMID 31863870]; disodium selenite [PMID 16705456]; dorsomorphin [PMID 27188386]; etoposide [PMID 21878638].
MAPK12 is affected by lapatinib [PMID 28739874]; methyl methanesulfonate [PMID 23649840]; methylmercury(1+) [PMID 26314263]; myristicin [PMID 24792648]; obeticholic acid [PMID 27939613]; ochratoxin A [PMID 26314263]; ozone [PMID 35430440]; pirfenidone [PMID 22399296, 28739874]; sodium arsenite [PMID 15504454]; tamoxifen [PMID 22399296]; tetrachloromethane [PMID 11566570]; tributylstannane [PMID 26314263]; trichostatin A [PMID 24935251, 26272509, 27188386]; valproic acid [PMID 29154799]; vorinostat [PMID 26272509, 27188386]; xanthohumol [PMID 35229981].
MAPK12 is in a complex with EGFR; ESR1; JUN.